Adenosylcobalamin biosynthesis in Paracidovorax citrulli (strain AAC00-1) (Acidovorax citrulli)

Class: Cofactor biosynthesis

Member: Cobyric acid synthase, gene cobQ (Aave_1552), UniProt A1TMF3
  Function: Catalyzes amidations at positions B, D, E, and G on adenosylcobyrinic A,C-diamide. NH(2) groups are provided by glutamine, and one molecule of ATP is hydrogenolyzed for each amidation.
  Evidence for the pathway: by sequence model

Sub-pathway: cob(II)yrinate a,c-diamide from sirohydrochlorin (anaerobic route)
Step 6 of 10: Cobalt-precorrin-5B C(1)-methyltransferase, gene cbiD (Aave_0071), UniProt A1TI97, EC 2.1.1.195
  Co-precorrin-5B + S-adenosyl-L-methionine = Co-precorrin-6A + S-adenosyl-L-homocysteine [RHEA:26285]
  Evidence for the pathway: by sequence model
